Catabolite repressor/activator (cra, b0080, UniProt P0ACP1)

Organism: Escherichia coli K-12 MG1655
General function: transcription, DNA-templated
Specific function: Global transcriptional regulator, which plays an important role in the regulation of carbon metabolism. Activates transcription of genes encoding biosynthetic and oxidative enzymes (involved in Krebs cycle, glyoxylate shunt and gluconeogenesis, such as ppsA and fbp). Represses genes involved in sugar catabolism, such as fruB, pfkA, pykF and adhE. Binds asymmetrically to the two half-sites of its operator.

Gene Ontology:
Function: DNA binding; glycolytic process; regulation of transcription, DNA-templated; response to fructose; sequence-specific DNA binding transcription factor activity; transcription, DNA-templated